Reaction: diphosphate (MNXM11) [side 1] + carbamoyl phosphate (MNXM138) [side 1] + phosphate (MNXM9) [side 1] = diphosphate (MNXM11) [side 2] + carbamoyl phosphate (MNXM138) [side 2] + phosphate (MNXM9) [side 2]
Mass and charge balanced. Transport between compartments.

The same reaction in each source database:
- BiGG: Phosphate [endoplasmic reticulum] + Carbamoyl phosphate [endoplasmic reticulum] + Diphosphate [endoplasmic reticulum] = Carbamoyl phosphate [cytosol] + Phosphate [cytosol] + Diphosphate [cytosol]
- VMH: hydrogenphosphate [cytosol] + Diphosphate [cytosol] + Carbamoyl phosphate [cytosol] => Carbamoyl phosphate [endoplasmic reticulum] + hydrogenphosphate [endoplasmic reticulum] + Diphosphate [endoplasmic reticulum]

Names: Carbamoyl phosphate transport, endoplasmic reticulum

Source identifiers: BiGG CBPter, VMH CBPter
MetaNetX MNXR96487
